Organism: Arabidopsis thaliana
Source: UbiBrowser, known E3 ligase substrates

Substrates (1):
- CDKA-1: PMID 22199232

E3 family: Other
E3 ubiquitin ligase: FBL17 (RNI-like superfamily protein)
